Organism: Homo sapiens
EC: 2.7.10.2
Location: Cell membrane
General function: Involved in protein kinase activity
Specific function: Plays a role in T-cell proliferation and differentiation
Domains: PH (PF00169), SH2 (PF00017), SH3_1 (PF00018), Pkinase_Tyr (PF07714), BTK (PF00779)

Associated metabolites:
Adenosine triphosphate; ADP

Gene Ontology:
Function: protein kinase activity; protein tyrosine kinase activity; transferase activity; atp binding; adenyl ribonucleotide binding; adenyl nucleotide binding; purine nucleoside binding; nucleoside binding; kinase activity; transferase activity, transferring phosphorus-containing groups; protein binding; catalytic activity; binding
Process: metabolic process; phosphorus metabolic process; phosphate metabolic process; cellular metabolic process; intracellular signaling pathway; signaling; signaling pathway; phosphorylation; protein amino acid phosphorylation

References:
PMID 14702039, PMID 15489334, PMID 19608861, PMID 19690332, PMID 17344846, PMID 17192257, PMID 12573241, PMID 8504851, PMID 8364206, PMID 19425169

Protein: Tyrosine-protein kinase ITK/TSK (gene ITK, UniProt Q08881, HMDBP01487, locus 5q31-q32); also called Kinase EMT, T-cell-specific kinase, Tyrosine-protein kinase Lyk